Trehalose biosynthesis in Sinorhizobium fredii (strain NBRC 101917 / NGR234)

Class: Glycan biosynthesis

Member: Trehalose-6-phosphate synthase, gene otsA (NGR_a02090), UniProt P55612, EC 2.4.1.15
  D-glucose 6-phosphate + UDP-alpha-D-glucose = alpha,alpha-trehalose 6-phosphate + UDP + H(+) [RHEA:18889]
  Evidence for the pathway: by similarity
Member: Probable trehalose-phosphate phosphatase, gene otsB (NGR_a02100), UniProt P55611, EC 3.1.3.12
  alpha,alpha-trehalose 6-phosphate + H2O = alpha,alpha-trehalose + phosphate [RHEA:23420]
  Cofactors: Mg(2+)
  Function: Removes the phosphate from trehalose 6-phosphate to produce free trehalose.
